Organism: Mesorhizobium japonicum (strain LMG 29417 / CECT 9101 / MAFF 303099) (Mesorhizobium loti (strain MAFF 303099))

Sub-pathway: formate from formaldehyde (glutathione route)
Step 1 of 3: Glutathione-dependent formaldehyde-activating enzyme, gene gfa (mlr0874), UniProt Q98LU4, EC 4.4.1.22
  S-(hydroxymethyl)glutathione = glutathione + formaldehyde [RHEA:22488]
  Cofactors: Zn(2+)
  Evidence for the pathway: by sequence model

Pathway: formaldehyde degradation (one-carbon metabolism) in Mesorhizobium japonicum (strain LMG 29417 / CECT 9101 / MAFF 303099) (Mesorhizobium loti (strain MAFF 303099)).
